Ethylmorphine hydrochloride hydrate (JP19)
KEGG drug D02205
Also called: Ethylmorphine hydrochloride dihydrate

Properties:
- Formula: C19H23NO3. 2HCl. H2O
- Exact mass: 403.1317
- Mol weight: 404.32

Efficacy:
- Analgesic (narcotic), Antitussive, Opioid receptor agonist

Targets:
- OPRM1

Pathways of the targets:
- Neuroactive ligand-receptor interaction (hsa04080)

Metabolism:
- Enzyme: CYP3A4

Class:
- Neuropsychiatric agent
- DG01564  Opioid receptor agonist
- DG01563  mu-Opioid receptor agonist
- Metabolizing enzyme substrate
- DG01633  CYP3A/CYP3A4 substrate
- DG02913  CYP3A4 substrate

Classification:
- Anatomical Therapeutic Chemical (ATC) classification > R RESPIRATORY SYSTEM > R05 COUGH AND COLD PREPARATIONS > R05D COUGH SUPPRESSANTS, EXCL. COMBINATIONS WITH EXPECTORANTS > R05DA Opium alkaloids and derivatives > R05DA01 Ethylmorphine
- Anatomical Therapeutic Chemical (ATC) classification > S SENSORY ORGANS > S01 OPHTHALMOLOGICALS > S01X OTHER OPHTHALMOLOGICALS > S01XA Other ophthalmologicals > S01XA06 Ethylmorphine
- Drug groups > Neuropsychiatric agent > DG01564  Opioid receptor agonist > DG01563  mu-Opioid receptor agonist > DG01074  Ethylmorphine
- Drug groups > Metabolizing enzyme substrate > DG01633  CYP3A/CYP3A4 substrate > DG02913  CYP3A4 substrate > DG01074  Ethylmorphine
- Target-based classification of drugs > G Protein-coupled receptors > Rhodopsin family > Opioid > OPRM1
- Drugs listed in the Japanese Pharmacopoeia > Chemicals
- Drug metabolizing enzymes and transporters [br08309.html] > Drug metabolizing enzymes

Comment:
- Opium alkaloid
- ATC code: R05DA01 S01XA06
- Chemical structure group: DG01074

Cross-references:
- PubChem: 7849265
- LigandBox: D02205
